Drug: Amesergide (USAN/INN)
KEGG drug D02893

[Properties]
  Formula: C25H35N3O
  Exact mass: 393.2780
  Mol weight: 393.56

[Efficacy]
  Antidepressant, Serotonin receptor antagonist

[Targets]
  HTR2A
  HTR2C

[Pathways of the targets]
  Neuroactive ligand-receptor interaction (hsa04080)
  Serotonergic synapse (hsa04726)

[Interactions]
  Drug interaction

[Class]
  Neuropsychiatric agent
  DG01964  Ergot alkaloid

[Classification]
  Drug groups > Neuropsychiatric agent > DG01964  Ergot alkaloid
  Target-based classification of drugs > G Protein-coupled receptors > Rhodopsin family > Serotonin > HTR2A
  Target-based classification of drugs > G Protein-coupled receptors > Rhodopsin family > Serotonin > HTR2C

[Cross-references]
  CAS: 121588-75-8
  PubChem: 17397050
  LigandBox: D02893
  NIKKAJI: J273.411G
